# Cytochrome b561 homolog 2 (yceJ, b1057, UniProt P75925)

Organism: Escherichia coli K-12 MG1655
General function: respiratory electron transport chain

## Gene Ontology
Function: integral component of membrane; metal ion binding; plasma membrane; respiratory electron transport chain